Organism: Homo sapiens

Regulation collected from pathway and interaction resources:
1. CAMK2G (Calcium/calmodulin-dependent protein kinase type II subunit gamma) activates [this gene product] [HPRD, HPRD-phos, PhosphoPoint, PhosphoSite, REACH, SIGNOR, Sparser, iPTMnet, phosphoELM; PMID 12609872, 9407043, 7877986, 8663994, 11640921, 18045915, 19046328, 19376069, 20646058, 21856433, 24712994, 25381005, 26668821, 27019755, 29476449]
2. PRKCA (Protein kinase C alpha type) inhibits [this gene product] [CA1, Cui2007, HPRD, HPRD-phos, PhosphoPoint, PhosphoSite, SIGNOR, Sparser, Wang, iPTMnet, phosphoELM; PMID 12805550, 8663994, 12609872, 9407043, 14973229, 18305116, 19503082, 24367106, 25533481, 28377502, 27669991]
3. CAMK2A (Calcium/calmodulin-dependent protein kinase type II subunit alpha) activates [this gene product] [CA1, Cui2007, HINT, KEGG, PhosphoPoint, PhosphoSite, Wang, iPTMnet; PMID 10077673, 7509863, 9197267, 24706758, 35830796, 12609872, 8663994, 9407043, 21135237, 29196604]
4. PRKG2 (cGMP-dependent protein kinase 2) activates [this gene product] [REACH, RLIMS-P, SIGNOR, Sparser, iPTMnet; PMID 18031684, 18728399, 22426393, 23103773, 23545413, 29084181, 30052626, 30280668, 32024149]
5. GRIA2 (Glutamate receptor 2) acts on [this gene product] [BioGRID, REACH; PMID 10358037, 22387532, 26443809, 26706598, 28154077, 29422059]
6. CAMK2B (Calcium/calmodulin-dependent protein kinase type II subunit beta) acts on [this gene product] [PhosphoPoint, PhosphoSite; PMID 12609872, 8663994, 9407043]
7. CAMK2D (Calcium/calmodulin-dependent protein kinase type II subunit delta) acts on [this gene product] [PhosphoPoint, PhosphoSite; PMID 12609872, 8663994, 9407043]
8. CXCR2 (C-X-C chemokine receptor type 2) acts on [this gene product] [BioGRID, HPRD, REACH, SPIKE; PMID 18508130, 12888558, 20202754]
9. PRKACA (cAMP-dependent protein kinase catalytic subunit alpha) activates [this gene product] [CA1, Cui2007, HPRD, HPRD-phos, KEGG, PhosphoPoint, PhosphoSite, SIGNOR, SPIKE, Wang, iPTMnet, phosphoELM; PMID 12843287, 8663994, 16330149]
10. GLS2+SLC17A6 complex acts on [this gene product] [CellChatDB, CellPhoneDB; PMID 14612154, 24155668]
11. GLS2+SLC17A7 complex acts on [this gene product] [CellChatDB, CellPhoneDB; PMID 14612154, 24155668]
12. GLS2+SLC17A8 complex acts on [this gene product] [CellChatDB, CellPhoneDB; PMID 14612154, 24155668]
13. GLS2+SLC1A1 complex acts on [this gene product] [CellChatDB, CellPhoneDB; PMID 14612154, 24155668]
14. GLS2+SLC1A2 complex acts on [this gene product] [CellChatDB, CellPhoneDB; PMID 14612154, 24155668]
15. GLS2+SLC1A3 complex acts on [this gene product] [CellChatDB, CellPhoneDB; PMID 14612154, 24155668]
16. GLS2+SLC1A6 complex acts on [this gene product] [CellChatDB, CellPhoneDB; PMID 14612154, 24155668]
17. GLS2+SLC1A7 complex acts on [this gene product] [CellChatDB, CellPhoneDB; PMID 14612154, 24155668]
18. GLS+SLC17A6 complex acts on [this gene product] [CellChatDB, CellPhoneDB; PMID 14612154, 24155668]
19. GLS+SLC17A7 complex acts on [this gene product] [CellChatDB, CellPhoneDB; PMID 14612154, 24155668]
20. GLS+SLC17A8 complex acts on [this gene product] [CellChatDB, CellPhoneDB; PMID 14612154, 24155668]
21. GLS+SLC1A1 complex acts on [this gene product] [CellChatDB, CellPhoneDB; PMID 14612154, 24155668]
22. GLS+SLC1A2 complex acts on [this gene product] [CellChatDB, CellPhoneDB; PMID 14612154, 24155668]
23. GLS+SLC1A3 complex acts on [this gene product] [CellChatDB, CellPhoneDB; PMID 14612154, 24155668]
24. GLS+SLC1A6 complex acts on [this gene product] [CellChatDB, CellPhoneDB; PMID 14612154, 24155668]
25. GLS+SLC1A7 complex acts on [this gene product] [CellChatDB, CellPhoneDB; PMID 14612154, 24155668]
26. NEDD4 (E3 ubiquitin-protein ligase NEDD4) inhibits [this gene product] [BioGRID, SIGNOR; PMID 21148011, 21338354]
27. PRKCG (Protein kinase C gamma type) acts on [this gene product] [HPRD, NetworKIN, PhosphoSite, REACH, Sparser, phosphoELM; PMID 17570479, 26270583]
28. CAPN1 (Calpain-1 catalytic subunit) inhibits [this gene product] [CA1, Cui2007, Wang; PMID 11677266]
29. EPB41 (Protein 4.1) activates [this gene product] [CA1, Cui2007, Wang; PMID 11050113]
30. FYN (Tyrosine-protein kinase Fyn) activates [this gene product] [CA1, Cui2007, Wang; PMID 11677266]
31. IQSEC2 (IQ motif and SEC7 domain-containing protein 2) activates [this gene product] [SIGNOR; PMID 27009485]
32. NPTX1 (Neuronal pentraxin-1) activates [this gene product] [SIGNOR; PMID 15115814]
33. SHANK3 (SH3 and multiple ankyrin repeat domains protein 3) activates [this gene product] [SIGNOR; PMID 28179641]
34. Signalling regulators without a cited paper, each inhibits [this gene product]: PPP1CA [KEGG]
35. Signalling regulators without a cited paper, each acts on [this gene product]: PRKCB, PRKCD, PRKCE, PRKX, PRKY [HPRD, PhosphoSite, phosphoELM]
36. AR (Androgen receptor) regulates transcription of [this gene product] [HTRIdb; PMID 20610535]
37. REST (RE1-silencing transcription factor) represses transcription of [this gene product] [ExTRI, NTNU.Curated; PMID 22771868]
38. SP3 (Transcription factor Sp3) induces transcription of [this gene product] [ExTRI, TFactS; PMID 24576410]
39. hsa-miR-124-3p targets the mRNA of [this gene product] [miRTarBase; PMID 23595422]
40. Phosphorylation at Ser567 by CAMK2A [PhosphoSite]
41. Phosphorylation at Ser577 by CAMK2A [PhosphoSite]
42. Phosphorylation at Ser645 by CAMK2G [HPRD, KEA, SIGNOR; PMID 7877986]
43. Phosphorylation at Ser655 by CAMK2G [HPRD]
44. Phosphorylation at Ser832 by PRKCA [SIGNOR; PMID 8663994]
45. Phosphorylation at Ser834 by PRKCA [PhosphoSite]
46. Phosphorylation at Ser836 by PRKCA [PhosphoSite]
47. Phosphorylation at Ser844 by PRKCA [PhosphoSite, phosphoELM]
48. Phosphorylation at Ser846 by PRKCA [PhosphoSite, phosphoELM]
49. Phosphorylation at Ser849 by CAMK2G [HPRD, KEA, REACH, SIGNOR, Sparser; PMID 12609872, 9407043, 8663994, 11640921, 19046328, 19376069, 20646058, 21856433, 25381005, 26668821, 27019755, 29476449]; PRKCA [HPRD, KEA, PhosphoSite, phosphoELM; PMID 8663994, 12609872, 9407043, 14973229, 18305116]; CAMK2A [KEA; PMID 12609872, 8663994, 9407043]; CAMK2B [KEA; PMID 12609872, 8663994, 9407043]; CAMK2D [KEA; PMID 12609872, 8663994, 9407043]
50. Phosphorylation at Ser859 by PRKCA [HPRD, PhosphoSite, phosphoELM]; CAMK2G [HPRD, PhosphoSite, phosphoELM]; PRKCB [HPRD, PhosphoSite, phosphoELM]; PRKCG [HPRD, PhosphoSite, phosphoELM]; PRKCD [HPRD, PhosphoSite, phosphoELM]; PRKCE [HPRD, PhosphoSite, phosphoELM]
51. Phosphorylation at Ser863 by PRKG2 [REACH, RLIMS-P, SIGNOR, Sparser; PMID 18031684, 18728399, 22426393, 23103773, 23545413, 29084181, 30052626, 30280668, 32024149]; PRKACA [HPRD, KEA, PhosphoSite, SIGNOR; PMID 8663994]
52. Phosphorylation at Ser873 by PRKACA [HPRD, PhosphoSite, phosphoELM]; PRKX [HPRD, PhosphoSite, phosphoELM]; PRKY [HPRD, PhosphoSite, phosphoELM]
53. Binding partners, no direction known: AP2S1 [CA1, Cui2007, Wang; PMID 12441055]; DLG1 [BioGRID, CA1, Cui2007, HINT, HPRD, Wang; PMID 11567040, 12070168, 12933808, 23864692, 9677374]; EPB41L2 [HPRD, Lit-BM-17, SPIKE; PMID 11050113, 16713569]; GCC1 [CA1, Cui2007, Wang; PMID 9069286]; HOMER2 [CA1, Cui2007, Wang; PMID 9808459]; PICK1 [CA1, Cui2007, HPRD, Wang; PMID 10340301, 11891216]; SDCBP [CA1, Cui2007, HPRD, Wang; PMID 11891216]

Intercellular roles and location: cell surface, extracellular, intracellular, ion channel, peripheral, plasma membrane, receptor, transmembrane, transporter
NetPath pathways: Brain-derived neurotrophic factor (BDNF)

Target: GRIA1
Identifier: P42261
Protein name: Glutamate receptor 1